Pathway figure: Genetic Control and High Temperature Effects on Starch Biosynthesis and Grain Quality in Rice
Paper: Genetic Control and High Temperature Effects on Starch Biosynthesis and Grain Quality in Rice. Hua Zhang, et al. Front Plant Sci. 2021;12:757997. PMC8718882, F3

Caption: Seed development regulation and rice quality control under HT. (A) Increasing the efficiency of Wxb pre-mRNA processing is an important regulatory mechanism for maintaining AC stability at HT. HAC8a and OsMADS7 might be important regulators involved in this pathway. (B) α-amylases is in charge of chalky appearance under HT and OsbZIP58 seems be a key gene negatively regulating α-amylases expression. FLO2 and FLO11/HSP70 are essential genes for chalkiness production under HT. (C) PRC2-MADS pathway might be essential for the regulation of rice seed development at HT conditions. OsFIE1 might affect seed development through OsMADS87, OsMADS89, etc.
